IGF1: pathway-derived functional interactions
Reactome functional interaction network. Organism: Homo sapiens.

- IGF1 acts on [activation, same complex, shared input] IRS2, PTPN11.
- IGF1 acts on [activation] BCAR1, CRK, CRKL, GHRL, HRAS, MAPK1, MAPK3, PIK3CA, PIK3R1, PRKCD, PRKD1, PXN, RPS6KB1.
- IGF1 acts on and is inhibited (-) by [activation, inhibition] GCG, GH1, INS, LEP.
- IGF1 is acted on by [activation, expression control] ESR1.
- IGF1 is acted on by [activation, same complex, shared input] SHC1.
- IGF1 is acted on by [activation] FN1, ITGAV, ITGB3, PELP1, SRC.
- IGF1 is acted on by [catalysis] CTSG, F2, KLK3, MMP1, MMP2, PAPPA, PAPPA2, PLG.
- IGF1 is acted on by [expression control] CEBPA, JUN, STAT3, STAT5A, STAT5B.
- IGF1 is functionally linked, without direction, to [same complex, same reaction, shared input] IRS1.
- IGF1 is functionally linked, without direction, to [same complex, shared input] GRB10, GRB2, IGF1R, IGFALS, IGFBP1, IGFBP2, IGFBP3, IGFBP4, IGFBP5, IGFBP6, IRS4, NCK2, PTPN1, RACK1, SOS1.
- IGF1 is inhibited by (-) [inhibition] CDH1, CILP, CTNNA1, CTNNB1, CTNND1.